# GPP2, glycerol-1-phosphatase HOR2 (Saccharomyces cerevisiae S288c)

Lipid-related gene in the LIPID MAPS Proteome Database (LMP007403). Gene ID 856791. UniProt P40106.

Synonyms: HOR2
EC Number: 3.1.3.21
KEGG pathways: Glycerolipid metabolism; Metabolic pathways
BioCyc pathways: glycerol biosynthesis
GO function: glycerol-1-phosphatase activity (IDA); metal ion binding (IEA)
GO process: cellular carbohydrate metabolic process (IDA); dephosphorylation (IDA); glycerol biosynthetic process (IMP); response to osmotic stress (IDA)
GO component: cytoplasm (IEA)
Domains: HAD hydrolase, subfamily IA; HAD-like domain; Phosphoglycolate phosphatase, domain 2